Reaction: (5Z,8Z,11Z,14Z,17Z)-eicosapentaenoyl-CoA + ACP = EICOSAPENTAENOYL-ACP + CoA
Not balanced or not checked.
Compounds:
- (5Z,8Z,11Z,14Z,17Z)-eicosapentaenoyl-CoA (MNXM1105681; chebi:73862), C41H60N7O17P3S, charge -4, SMILES CC/C=C\C/C=C\C/C=C\C/C=C\C/C=C\CCCC(=O)SCCNC(=O)CCNC(=O)[C@H](O)C(C)(C)COP(=O)([O-])OP(=O)([O-])OC[C@H]1O[C@@H](N2C=NC3=C2N=CN=C3N)[C@H](O)[C@@H]1OP(=O)([O-])[O-]
- ACP (MNXM740696; seedM:cpd11493)
- EICOSAPENTAENOYL-ACP (MNXM511710; seedM:cpd26994), C34H54N3O9PS*2, charge 0, SMILES [*][NH2+][C@@H](COP(=O)([O-])OCC(C)(C)[C@@H](O)C(=O)NCCC(=O)NCCSC(=O)CCC/C=C\C/C=C\C/C=C\C/C=C\C/C=C\CC)C([*])=O
- CoA (MNXM727276; chebi:57287), C21H32N7O16P3S, charge -4, SMILES CC(C)(COP(=O)([O-])OP(=O)([O-])OC[C@H]1O[C@@H](N2C=NC3=C2N=CN=C3N)[C@H](O)[C@@H]1OP(=O)([O-])[O-])[C@@H](O)C(=O)NCCC(=O)NCCS

The same reaction in each source database:
- ModelSEED: ACP + eicosapentaenoyl CoA = CoA + EICOSAPENTAENOYL-ACP

Names: RXN-13006.c

Source identifiers: ModelSEED rxn23308
MetaNetX MNXR176554
